UGT1A9 (UDP-glucuronosyltransferase 1A9, O60656, 1), Homo sapiens
============================================================

Lipid metabolism enzyme curated in SwissLipids (SLP:000001713). Curated reactions: 4.

- 1 4-hydroxy-17beta-estradiol + 1 UDP-alpha-D-glucuronate => 1 17beta-estradiol 4-O-(beta-D-glucuronate) + 1 UDP + 1 H+ [RHEA:53041]
- 1 UDP-alpha-D-glucuronate + 1 2-hydroxy-17beta-estradiol => 1 H+ + 1 2-hydroxy-17beta-estradiol 3-O-(beta-D-glucuronate) + 1 UDP [RHEA:53005]
- 1 UDP-alpha-D-glucuronate + 1 2-hydroxyestrone => 1 2-hydroxyestrone 3-O-(beta-D-glucuronate) + 1 H+ + 1 UDP [RHEA:53049]
- 1 UDP-alpha-D-glucuronate + 1 4-hydroxyestrone => 1 estrone 4-O-(beta-D-glucuronate) + 1 UDP + 1 H+ [RHEA:53061]